A KEGG ortholog group

[Reactions catalysed]
Naringenin + [Reduced NADPH---hemoprotein reductase] + Oxygen <=> Apigenin + [Oxidized NADPH---hemoprotein reductase] + 2 H2O (R12278)
Eriodictyol + [Reduced NADPH---hemoprotein reductase] + Oxygen <=> Luteolin + [Oxidized NADPH---hemoprotein reductase] + 2 H2O (R12279)

[Pathways]
Flavonoid biosynthesis (map00941)
Isoflavonoid biosynthesis (map00943)
Metabolic pathways (map01100)
Biosynthesis of secondary metabolites (map01110)

[Functional classification]
KEGG Orthology (KO) > Brite Hierarchies > Protein families: metabolism > Cytochrome P450
Enzymes > 1. Oxidoreductases > 1.14  Acting on paired donors, with incorporation or reduction of molecular oxygen > 1.14.19  With oxidation of a pair of donors resulting in the reduction of O2 to two molecules of water > 1.14.19.76  this ortholog
Cytochrome P450 > Cytochrome P450, plant type > CYP93 family

This ortholog is flavone synthase II.
KEGG ortholog K23180
Symbol: CYP93G1
EC: 1.14.19.76

[Genes in model organisms]
Oryza sativa japonica (Japanese rice): 4334886

[References]
Lam PY et al. Cytochrome P450 93G1 Is a Flavone Synthase II That Channels Flavanones to the Biosynthesis of Tricin O-Linked Conjugates in Rice. Plant Physiol 165:1315-1327 (2014) doi:10.1104/pp.114.239723
